Left side:
- 3-oxo-(6Z)-dodecenoyl-CoA [3-oxo-(6Z)-dodecenoyl-CoA(4−)]: CHEBI:233837; formula C33H50N7O18P3S, charge -4; SMILES CCCCC/C=C\CCC(=O)CC(=O)SCCNC(=O)CCNC(=O)[C@H](O)C(C)(C)COP(=O)([O-])OP(=O)([O-])OC[C@H]1O[C@@H](n2cnc3c(N)ncnc32)[C@H](O)[C@@H]1OP(=O)([O-])[O-]
- CoA [coenzyme A(4−)]: CHEBI:57287; formula C21H32N7O16P3S, charge -4; SMILES CC(C)(COP(=O)([O-])OP(=O)([O-])OC[C@H]1O[C@@H](n2cnc3c(N)ncnc32)[C@H](O)[C@@H]1OP(=O)([O-])[O-])[C@@H](O)C(=O)NCCC(=O)NCCS
Right side:
- (4Z)-decenoyl-CoA(4-) [(4Z)-decenoyl-CoA(4−)]: CHEBI:233838; formula C31H48N7O17P3S, charge -4; SMILES CCCCC/C=C\CCC(=O)SCCNC(=O)CCNC(=O)[C@H](O)C(C)(C)COP(=O)([O-])OP(=O)([O-])OC[C@H]1O[C@@H](n2cnc3c(N)ncnc32)[C@H](O)[C@@H]1OP(=O)([O-])[O-]
- acetyl-CoA [acetyl-CoA(4−)]: CHEBI:57288; formula C23H34N7O17P3S, charge -4; SMILES CC(=O)SCCNC(=O)CCNC(=O)[C@H](O)C(C)(C)COP(=O)([O-])OP(=O)([O-])OC[C@H]1O[C@@H](n2cnc3c(N)ncnc32)[C@H](O)[C@@H]1OP(=O)([O-])[O-]
Reaction SMILES (left to right): CCCCC/C=C\CCC(=O)CC(=O)SCCNC(=O)CCNC(=O)[C@H](O)C(C)(C)COP(=O)([O-])OP(=O)([O-])OC[C@H]1O[C@@H](N2C=NC3=C2N=CN=C3N)[C@H](O)[C@@H]1OP(=O)([O-])[O-].CC(C)(COP(=O)([O-])OP(=O)([O-])OC[C@H]1O[C@@H](N2C=NC3=C2N=CN=C3N)[C@H](O)[C@@H]1OP(=O)([O-])[O-])[C@@H](O)C(=O)NCCC(=O)NCCS>>CCCCC/C=C\CCC(=O)SCCNC(=O)CCNC(=O)[C@H](O)C(C)(C)COP(=O)([O-])OP(=O)([O-])OC[C@H]1O[C@@H](N2C=NC3=C2N=CN=C3N)[C@H](O)[C@@H]1OP(=O)([O-])[O-].CC(=O)SCCNC(=O)CCNC(=O)[C@H](O)C(C)(C)COP(=O)([O-])OP(=O)([O-])OC[C@H]1O[C@@H](N2C=NC3=C2N=CN=C3N)[C@H](O)[C@@H]1OP(=O)([O-])[O-]
Status: preliminary, chemically balanced.

Enzymes curated in Swiss-Prot (6 proteins, 6 organisms):
- Bos taurus (Bovine): HADHB, Trifunctional enzyme subunit beta, mitochondrial (O46629; physiological direction left-to-right; by similarity)
- Homo sapiens (Human): HADHB, Trifunctional enzyme subunit beta, mitochondrial (P55084; physiological direction left-to-right; curator inference; PMID:1550553, PMID:38372965)
- Macaca fascicularis (Crab-eating macaque) (Cynomolgus monkey): HADHB, Trifunctional enzyme subunit beta, mitochondrial (Q8HXX4; physiological direction left-to-right; by similarity)
- Mus musculus (Mouse): Hadhb, Trifunctional enzyme subunit beta, mitochondrial (Q99JY0; physiological direction left-to-right; by similarity)
- Pan troglodytes (Chimpanzee): HADHB, Trifunctional enzyme subunit beta, mitochondrial (Q5R1W7; physiological direction left-to-right; by similarity)
- Rattus norvegicus (Rat): Hadhb, Trifunctional enzyme subunit beta, mitochondrial (Q60587; physiological direction left-to-right; by similarity)

Literature: PMID:26474213

These participants make up RHEA:84459: 3-oxo-(6Z)-dodecenoyl-CoA + CoA = (4Z)-decenoyl-CoA(4-) + acetyl-CoA
Gene Ontology function: GO:0003988 acetyl-CoA C-acyltransferase activity
Comment: Inferred from experimental evidence in parent RHEA:78903.
Specific form of: a medium-chain fatty acyl-CoA + acetyl-CoA = a medium-chain 3-oxoacyl-CoA + CoA (RHEA:78903)
